MNXR143075: Technetium(IV) exchange

Reaction: Technetium(IV) (MNXM147611) [side 1] = Technetium(IV) (MNXM147611) [side 2]
Mass and charge balanced. Transport between compartments.
Compounds:
- Technetium(IV) (MNXM147611; biggM:tc4)

The same reaction in each source database:
- BiGG EX_tc4_e (Technetium(IV) exchange): Technetium(IV) [model boundary] = Technetium(IV) [extracellular]
